Compound: (3S)-Citryl-CoA
KEGG compound C00566

Properties
- Formula: C27H42N7O22P3S
- Exact mass: 941.1316
- Mol weight: 941.64

Reactions
- (3S)-Citryl-CoA <=> Acetyl-CoA + Oxaloacetate (R00354, EC 4.1.3.34)
- ATP + Citrate + CoA <=> ADP + Orthophosphate + (3S)-Citryl-CoA (R01322, EC 6.2.1.18)
- Acetyl-CoA + Citrate <=> Acetate + (3S)-Citryl-CoA (R01323, EC 2.8.3.10)

Pathways
- Carbon fixation pathways in prokaryotes (map00720)
- Metabolic pathways (map01100)
- Microbial metabolism in diverse environments (map01120)
- Carbon metabolism (map01200)

Classification
- Lipids > FA  Fatty acyls > FA07 Fatty esters > FA0705 Fatty acyl CoAs

Cross-references
- PubChem: 3845
- ChEBI: 15459
- LIPIDMAPS: LMFA07050120
- PDB-CCD: Q5B[PDBj]
- NIKKAJI: J2.729.701C
